Pathway: pentose phosphate pathway
Organism: Streptococcus agalactiae serotype Ia (strain ATCC 27591 / A909 / CDC SS700)

Class: Carbohydrate degradation

Sub-pathway: D-ribose 5-phosphate from D-ribulose 5-phosphate (non-oxidative stage)
Step 1 of 1: Ribose-5-phosphate isomerase A, gene rpiA (SAK_1270), UniProt Q3K0S0, EC 5.3.1.6
  aldehydo-D-ribose 5-phosphate = D-ribulose 5-phosphate [RHEA:14657]
  Evidence for the pathway: by sequence model
